Ortholog: presenilin 1
KEGG ortholog K04505
Symbol: PSEN1, PS1
EC: 3.4.23.-

## Pathways
  Wnt signaling pathway (map04310)
  Notch signaling pathway (map04330)
  Axon regeneration (map04361)
  Cadherin signaling (map04519)
  Neurotrophin signaling pathway (map04722)
  Alzheimer disease (map05010)
  Pathways of neurodegeneration - multiple diseases (map05022)
  Human papillomavirus infection (map05165)

## Diseases
  Alzheimer disease (H00056)
  Frontotemporal lobar degeneration (H00078)
  Dilated cardiomyopathy (H00294)
  Acne inversa (H00681)

## Functional classification
  KEGG Orthology (KO) > Brite Hierarchies > Protein families: metabolism > Peptidases and inhibitors
  Peptidases and inhibitors > Aspartic peptidases > Family A22: presenilin family

## Genes in model organisms
  Homo sapiens (human): PSEN1
  Mus musculus (house mouse): Psen1
  Drosophila melanogaster (fruit fly): Psn
  Caenorhabditis elegans (nematode): hop-1, sel-12, spe-4
  Arabidopsis thaliana (thale cress): PS1, PS2
  Rattus norvegicus (rat): Psen1
  Danio rerio (zebrafish): psen1
  Oryza sativa japonica (Japanese rice): 4324260, 9272037

## Cross-references
  GO: 0005262 0008013 0042500 0045296
  TC: 1.A.54.1.1

## References
  Sahara N et al. Identification and characterization of presenilin I-467, I-463 and I-374. FEBS Lett 381:7-11 (1996) PMID:8641442
  Steiner H et al. Amyloidogenic function of the Alzheimer's disease-associated presenilin 1 in the absence of endoproteolysis. Biochemistry 38:14600-5 (1999) doi:10.1021/bi9914210
